Pathway figure: Systems Pharmacology and Rational Polypharmacy: Nitric Oxide−Cyclic GMP Signaling Pathway as an Illustrative Example and Derivation of the General Case
Paper: Systems Pharmacology and Rational Polypharmacy: Nitric Oxide−Cyclic GMP Signaling Pathway as an Illustrative Example and Derivation of the General Case. Farshid S. Garmaroudi, et al. PLoS Comput Biol. 2016 Mar;12(3):e1004822. PMC4795786, F1
Possible Homo sapiens genes, matched automatically to the figure's text: XK, NLRP1, SNAP25, KCNG1, KRT13, SGCB, GUCY1A2, GUCY1A1, GUCY1B1, GUCY1B2, MTG1, ALDH7A1, PDE2A, PDE9A, PDE10A, PDE11A, PDE1A, PDE1B, PDE1C, PDE3A, PDE3B, PDE4A, PDE4B, PDE4C, PDE4D, PDE6A, PDE6B, PDE6C, PDE7A, PDE7B, PDE8A, PDE8B, KRT10, KRT12, SECTM1, NT5C2

Caption: The reaction schema: NO˙ is synthesized in a generator cell and freely diffuses, either within the same cell or to a target cell, to activate sGC; sGC is oxidized by H2O2 and inactivated. Either sGC or NO˙-sGC can convert GTP to cGMP, which is degraded by PDE to GMP. Note that oxidative stress drives the system toward the oxidative limb, and that the goal of pharmacological modulation of this pathway is to reverse the adverse effects of oxidative stress and to minimize PDE inhibition in order to optimize cGMP levels. NAC can be used as an antioxidant (impairing hydrogen peroxide-dependent oxidation of SGC and, perhaps, oxidation of NO˙), sildenafil as a PDE5 inhibitor, and SNAP as an NO˙ donor to modulate this pathway experimentally. Abbreviations: cGMP, cyclic guanosine 3', 5'-monophosphate; GMP, guanosine-5'-monophosphate; GTP, guanosine-5'-triphosphate; H2O2, hydrogen peroxide; NAC, N-acetylcysteine; NO˙, nitric oxide; NOx, oxidized (inactive) nitrogen oxides; PDE, phosphodiesterase; SNAP, S-Nitroso-n-nacetylpenicillamine; sGC, soluble guanylyl cyclase.
